MNXR112588: trichloroethene,NADH:oxygen oxidoreductase (glyoxylate-forming)

Reaction: NADH (MNXM10) + trichloroethene (MNXM1198) + O2 (MNXM735438) + H2O (WATER) = 3 H(+) (MNXM1) + glyoxylate (MNXM69) + 3 chloride (MNXM735978) + NAD(+) (MNXM8)
Mass and charge balanced.
Compounds:
- NADH (MNXM10; chebi:57945), C21H27N7O14P2, charge -2, SMILES NC(=O)C1=CN([C@@H]2O[C@H](COP(=O)([O-])OP(=O)([O-])OC[C@H]3O[C@@H](N4C=NC5=C4N=CN=C5N)[C@H](O)[C@@H]3O)[C@@H](O)[C@H]2O)C=CC1
- trichloroethene (MNXM1198; chebi:16602), C2HCl3, charge 0, SMILES ClC=C(Cl)Cl
- O2 (MNXM735438; chebi:15379), O2, charge 0, SMILES O=O
- H2O (WATER; mnx:WATER), H2O, charge 0, SMILES [H]O[H]
- H(+) (MNXM1; mnx:PROTON), H, charge 1, SMILES [H+]
- glyoxylate (MNXM69; chebi:36655), C2HO3, charge -1, SMILES O=CC(=O)[O-]
- chloride (MNXM735978; chebi:17996), Cl, charge -1, SMILES [Cl-]
- NAD(+) (MNXM8; chebi:57540), C21H26N7O14P2, charge -1, SMILES NC(=O)C1=CC=C[N+]([C@@H]2O[C@H](COP(=O)([O-])OP(=O)([O-])OC[C@H]3O[C@@H](N4C=NC5=C4N=CN=C5N)[C@H](O)[C@@H]3O)[C@@H](O)[C@H]2O)=C1
EC numbers: 1.14.12.11 (toluene dioxygenase)

The same reaction in each source database:
- KEGG R09151 (trichloroethene,NADH:oxygen oxidoreductase (glyoxylate-forming)): Trichloroethene + Oxygen + H2O + NADH + H+ <=> Glyoxylate + 3 Hydrochloric acid + NAD+
- ModelSEED rxn39929 (trichloroethene,NADH:oxygen oxidoreductase (glyoxylate-forming)): H2O + NADH + O2 + TCE = NAD + Glyoxalate + 3 H+ + 3 Cl-
